EC 4.3.99.4: choline trimethylamine-lyase (BRENDA)
Reaction: choline = trimethylamine + acetaldehyde
Class: Lyases > Carbon-nitrogen lyases > Other carbon-nitrogen lyases
Synonyms: choline TMA-lyase, cutC, Dde_3282, glycyl radical enzyme
BRENDA pathways: phosphatidylethanolamine bioynthesis
MetaCyc pathways: choline degradation III

Protein in Oleidesulfovibrio alaskensis: cutC (Q30W70) (member of the glycyl radical enzyme family) [Craciun 2012]; gene cutC [Craciun 2014]; cutC (Q30W70) [Bodea 2016]
Reaction and mechanism in Oleidesulfovibrio alaskensis: choline = trimethylamine + acetaldehyde (radical reaction or rearrangement mechanism, overview) [Craciun 2014]
Natural substrates and products in Oleidesulfovibrio alaskensis: choline -> trimethylamine + acetaldehyde [Craciun 2014]; choline -> trimethylamine + acetaldehyde (important route for the production of trimethylamine) [Bodea 2016]
Substrates and products in Oleidesulfovibrio alaskensis: choline -> trimethylamine + acetaldehyde (product: a glycyl radical-based mechanism of C-N cleavage) [Craciun 2012]; choline -> trimethylamine + acetaldehyde (the enzyme shows strict specificity for choline) [Craciun 2014]; the enzyme CutC is a C-N bond-cleaving glycyl radical enzyme [Craciun 2014]; choline -> trimethylamine + acetaldehyde [Bodea 2016]
Activators (+) in Oleidesulfovibrio alaskensis: GRE activating protein (i.e. CutD, biochemical function of CutD as a glycyl radical enzyme or CutC activase) [Craciun 2014]
KM in Oleidesulfovibrio alaskensis: 0.3025 mM for choline (recombinant enzyme, pH 8.0, temperature not specified in the publication) [Craciun 2014]; 0.12 mM for choline (pH 8.0, 21°C, mutant enzyme Y506F) [Bodea 2016]; 0.13 mM for choline (pH 8.0, 21°C, wild-type enzyme) [Bodea 2016]; 0.22 mM for choline (pH 8.0, 21°C, mutant enzyme Y208F) [Bodea 2016]; 1.53 mM for choline (pH 8.0, 21°C, mutant enzyme Y208F/Y506F) [Bodea 2016]
kcat in Oleidesulfovibrio alaskensis: 747 s-1 for choline (calculated from the EPR activation measurement, recombinant enzyme, pH 8.0, temperature not specified in the publication) [Craciun 2014]; 0.036 s-1 for choline (pH 8.0, 21°C, mutant enzyme T502A) [Bodea 2016]; 0.15 s-1 for choline (pH 8.0, 21°C, mutant enzyme Y208F/Y506F) [Bodea 2016]; 0.73 s-1 for choline (pH 8.0, 21°C, mutant enzyme Y208F) [Bodea 2016]; 3.27 s-1 for choline (pH 8.0, 21°C, mutant enzyme Y506F) [Bodea 2016]; 157 s-1 for choline (pH 8.0, 21°C, wild-type enzyme) [Bodea 2016]
Specific activity in Oleidesulfovibrio alaskensis: 22.7 µmol/min/mg (purified recombinant enzyme, pH 8.0, temperature not specified in the publication) [Craciun 2014]
Function in Oleidesulfovibrio alaskensis: physiological function (gene disruption impairs growth on choline and abolishes production of trimethylamine, with no difference in growth between wild-type and mutant in media containing lactate. Expression of choline trimethylamine-lyase CutC and its activating protein CutD in Escherichia coli BL21 results in production of d9-TMA from (trimethyl-d9)-choline. Expression of either enzyme on its own completely abolishes trimethylamine production) [Craciun 2012]; evolution (choline TMA-lyase belongs to the glycyl radical enzymes (GREs) utilize protein-based radical intermediates to catalyze a variety of reactions, including nucleotide reduction (class III ribonucleotide reductase (RNR)), C-C bond formation (benzylsuccinate synthase (BSS)), C-C bond cleavage (pyruvate formate-lyase (PFL) and 4-hydroxyphenylacetate decarboxylase (4-HPAD)), and dehydration (B12-independent glycerol dehydratase (GDH))) [Craciun 2014]; metabolism (the enzyme is involved in anaerobic choline metabolism and encoded in the choline utilization (cut) gene cluster) [Craciun 2014]; enzyme homology modeling, docking of choline in the active site of a the enzyme, docking model, overview [Craciun 2014]
Variants in Oleidesulfovibrio alaskensis: C489A (complete loss of activity) [Craciun 2012]; G821A (complete loss of activity) [Craciun 2012]; condtruction of a -52 amino acid truncated variant, removal of the predicted N-terminal microcompartment targeting sequence from CutC improves yields and solubility without impacting activity [Craciun 2014]; T334S (site-directed mutagenesis, the mutant retains activity) [Craciun 2014]; T502S (site-directed mutagenesis, the mutant retains activity) [Craciun 2014]; E491A (no activity detectable) [Bodea 2016]; E491Q (no activity detectable) [Bodea 2016]; T502A (turnover number for choline is 4400fold lower than for wild-type enzyme) [Bodea 2016]; Y208F (turnover number for choline is 215fold lower than for wild-type enzyme) [Bodea 2016]; Y208F/Y506F (turnover number for choline is 1050fold lower than for wild-type enzyme) [Bodea 2016]; Y506F (turnover number for choline is 48fold lower than for wild-type enzyme) [Bodea 2016]
Subunits in Oleidesulfovibrio alaskensis: homodimer (dimeric oligomerization state for full-length CutC and all of the variants) [Craciun 2014]
pH optimum in Oleidesulfovibrio alaskensis: 8 (assay at) [Craciun 2014]
Crystal structure in Oleidesulfovibrio alaskensis: optimized crystals are grown using hanging drop vapor diffusion at 21°C [Bodea 2016]
Cloning in Oleidesulfovibrio alaskensis: expression in Escherichia coli [Craciun 2012]; gene cutC, cloning and overexpression of the N-terminally His6-tagged wild-type and point and N-terminal truncation mutant enzymes in Escherichia coli [Craciun 2014]
Purification in Oleidesulfovibrio alaskensis: recombinant N-terminally His6-tagged wild-type and point and N-terminal truncation mutant enzymes from Escherichia coli [Craciun 2014]
Names used in Oleidesulfovibrio alaskensis: choline TMA-lyase [Craciun 2012, Craciun 2014]; cutC [Craciun 2012, Craciun 2014, Bodea 2016]; Dde_3282 (locus name) [Craciun 2012]; glycyl radical enzyme [Craciun 2014]

Protein in Oleidesulfovibrio alaskensis G20: cutC (Q30W70) (member of the glycyl radical enzyme family) [Craciun 2012]; gene cutC [Craciun 2014]; cutC (Q30W70) [Bodea 2016]
Natural substrates and products in Oleidesulfovibrio alaskensis G20: choline -> trimethylamine + acetaldehyde [Craciun 2014]; choline -> trimethylamine + acetaldehyde (important route for the production of trimethylamine) [Bodea 2016]
Substrates and products in Oleidesulfovibrio alaskensis G20: choline -> trimethylamine + acetaldehyde (product: a glycyl radical-based mechanism of C-N cleavage) [Craciun 2012]; choline -> trimethylamine + acetaldehyde (the enzyme shows strict specificity for choline) [Craciun 2014]; the enzyme CutC is a C-N bond-cleaving glycyl radical enzyme [Craciun 2014]; choline -> trimethylamine + acetaldehyde [Bodea 2016]

Protein in Klebsiella pneumoniae: A0A0M3KL45 [Kalnins 2015]
Substrates and products in Klebsiella pneumoniae: choline -> trimethylamine + acetaldehyde [Kalnins 2015]
Subunits in Klebsiella pneumoniae: dimer [Kalnins 2015]
Molecular weight in Klebsiella pneumoniae: 124000 Da (mass spectrometry analysis. The 124-kDa full-length CutC protein is very unstable, with the N-terminal part starting to degrade almost immediately after purification by nickel affinity chromatography) [Kalnins 2015]
pH optimum in Klebsiella pneumoniae: 8 (assay at) [Kalnins 2015]
Temperature optimum in Klebsiella pneumoniae: 21 °C (assay at) [Kalnins 2015]
Crystal structure in Klebsiella pneumoniae: sitting drop method, crystal structures of both the choline-bound and choline free forms of CutC are determined, binding of choline at the ligand-binding site triggers conformational changes in the enzyme structure. Choline-bound CutC crystals exhibit an orthorhombic lattice and space group P212121 with 8 molecules in the asymmetric unit. CutC crystals without choline exhibited a monoclinic lattice and space group P21 with 4 molecules in the asymmetric unit [Kalnins 2015]
Names used in Klebsiella pneumoniae: cutC [Kalnins 2015]

Protein in Desulfovibrio desulfuricans: B8J0I2 (B8J0I2: member of the glycyl radical enzyme family) [Craciun 2012]
Substrates and products in Desulfovibrio desulfuricans: choline -> trimethylamine + acetaldehyde (product: a glycyl radical-based mechanism of C-N cleavage) [Craciun 2012]
Names used in Desulfovibrio desulfuricans: choline TMA-lyase [Craciun 2012]; cutC [Craciun 2012]; Dde_3282 (locus name) [Craciun 2012]

References:
[Craciun 2012] Craciun, S.; Balskus, E.P. Microbial conversion of choline to trimethylamine requires a glycyl radical enzyme (2012), Proc. Natl. Acad. Sci. USA, 109, 21307-21312.
[Craciun 2014] Craciun, S.; Marks, J.A.; Balskus, E.P. Characterization of choline trimethylamine-lyase expands the chemistry of glycyl radical enzymes (2014), ACS Chem. Biol., 9, 1408-1413.
[Bodea 2016] Bodea, S.; Funk, M.A.; Balskus, E.P.; Drennan, C.L. Molecular basis of C-N bond cleavage by the glycyl radical enzyme choline trimethylamine-lyase (2016), Cell Chem. Biol., 23, 1206-1216 .
[Kalnins 2015] Kalnins, G.; Kuka, J.; Grinberga, S.; Makrecka-Kuka, M.; Liepinsh, E.; Dambrova, M.; Tars, K. Structure and function of CutC choline lyase from human microbiota bacterium Klebsiella pneumoniae (2015), J. Biol. Chem., 290, 21732-21740 .